Equation: 1D-myo-inositol hexakisphosphate + H2O = 1D-myo-inositol 1,2,3,4,6-pentakisphosphate + phosphate
Left side:
- 1D-myo-inositol hexakisphosphate [myo-inositol hexakisphosphate(12−)]: CHEBI:58130; formula C6H6O24P6, charge -12; SMILES O=P([O-])([O-])O[C@H]1[C@H](OP(=O)([O-])[O-])[C@@H](OP(=O)([O-])[O-])[C@H](OP(=O)([O-])[O-])[C@@H](OP(=O)([O-])[O-])[C@H]1OP(=O)([O-])[O-]
- H2O [water]: CHEBI:15377; formula H2O, charge 0; SMILES O
Right side:
- 1D-myo-inositol 1,2,3,4,6-pentakisphosphate [1L-myo-inositol 1,2,3,4,6-pentakisphosphate(10−)]: CHEBI:57257; formula C6H7O21P5, charge -10; SMILES O=P([O-])([O-])O[C@H]1[C@@H](OP(=O)([O-])[O-])[C@H](OP(=O)([O-])[O-])[C@@H](O)[C@H](OP(=O)([O-])[O-])[C@H]1OP(=O)([O-])[O-]
- phosphate [hydrogenphosphate]: CHEBI:43474; formula HO4P, charge -2; SMILES O=P([O-])([O-])O
Reaction SMILES (left to right): O=P([O-])([O-])O[C@H]1[C@H](OP(=O)([O-])[O-])[C@@H](OP(=O)([O-])[O-])[C@H](OP(=O)([O-])[O-])[C@@H](OP(=O)([O-])[O-])[C@H]1OP(=O)([O-])[O-].[H]O[H]>>O=P([O-])([O-])O[C@H]1[C@@H](OP(=O)([O-])[O-])[C@H](OP(=O)([O-])[O-])[C@@H](O)[C@H](OP(=O)([O-])[O-])[C@H]1OP(=O)([O-])[O-].O=P([O-])([O-])O
Status: approved, chemically balanced.

Literature: PMID:7846160

Enzyme classification: EC 3.1.3.72, 5-phytase
Gene Ontology function: GO:0050533 inositol hexakisphosphate 5-phosphatase activity
Cross-references: MetaCyc 3.1.3.72-RXN; KEGG R07583
Rhea entry RHEA:13001.
